A compound

[Properties]
Formula: C30H50O
Exact mass: 426.3862
Mol weight: 426.72

[Classification]
Compounds with biological roles > Steroids > 30-Carbon atoms > Gorgostane derivatives
Lipids > ST  Sterol lipids > ST01 Sterols > ST0106 Gorgosterols and derivatives

Name of this compound: Gorgosterol
KEGG compound C19655
Also called: Gorgost-5-en-3beta-ol

[Cross-references]
CAS: 29782-65-8
PubChem: 135626123
LIPIDMAPS: LMST01060001
KNApSAcK: C00046756
